MNXR153027: Asparagine-tRNA ligase, chloroplast

Reaction: L-asparagine (MNXM1107821) + ATP (MNXM3) + tRNAAsn (MNXM90665) = diphosphate (MNXM11) + AMP (MNXM728294) + L-Asparaginyl-tRNA(Asn) (MNXM741177)
Not balanced or not checked.
Compounds:
- L-asparagine (MNXM1107821; chebi:58048), C4H8N2O3, charge 0, SMILES NC(=O)C[C@H]([NH3+])C(=O)[O-]
- ATP (MNXM3; chebi:30616), C10H12N5O13P3, charge -4, SMILES NC1=NC=NC2=C1N=CN2[C@@H]1O[C@H](COP(=O)([O-])OP(=O)([O-])OP(=O)([O-])[O-])[C@@H](O)[C@H]1O
- tRNAAsn (MNXM90665; metacycM:ASN-tRNAs), C28H34N11O21P3*, charge -3, SMILES [*]OP(=O)([O-])OC[C@H]1O[C@@H](N2C=CC(N)=NC2=O)[C@H](O)[C@@H]1OP(=O)([O-])OC[C@H]1O[C@@H](N2C=CC(N)=NC2=O)[C@H](O)[C@@H]1OP(=O)([O-])OC[C@H]1O[C@@H](N2C=NC3=C(N)N=CN=C32)[C@H](O)[C@@H]1O
- diphosphate (MNXM11; chebi:33019), HO7P2, charge -3, SMILES [H]OP(=O)([O-])OP(=O)([O-])[O-]
- AMP (MNXM728294; chebi:456215), C10H12N5O7P, charge -2, SMILES NC1=NC=NC2=C1N=CN2[C@@H]1O[C@H](COP(=O)([O-])[O-])[C@@H](O)[C@H]1O
- L-Asparaginyl-tRNA(Asn) (MNXM741177; biggM:asntrna), C14H19N7O5*, charge 1, SMILES [*]CC1OC(N2C=NC3=C2N=CN=C3N)C(OC(=O)C([NH3+])CC(N)=O)C1O
EC numbers: 6.1.1.22 (asparagine--tRNA ligase)

The same reaction in each source database:
- BiGG ASNTL_h (Asparagine-tRNA ligase, chloroplast): AMP C10H12N5O7P + Diphosphate + L-Asparaginyl-tRNA(Asn) = ATP C10H12N5O13P3 + L-Asparagine + TRNA Asn  C10H17O10PR2
- BiGG ASNTRS (Asparaginyl-tRNA synthetase): AMP C10H12N5O7P + L-Asparaginyl-tRNA(Asn) + Diphosphate = L-Asparagine + ATP C10H12N5O13P3 + TRNA Asn  C10H17O10PR2
- BiGG ASNTRS_1 (Asparaginyl tRNA synthetase): AMP C10H12N5O7P + L-Asparaginyl-tRNA(Asn) + H+ + Diphosphate = L-Asparagine + ATP C10H12N5O13P3 + TRNA Asn  C10H17O10PR2
- BiGG ASNTRSm (Asparaginyl tRNA synthetase miotchondrial): AMP C10H12N5O7P + L-Asparaginyl-tRNA(Asn) + Diphosphate = L-Asparagine + ATP C10H12N5O13P3 + TRNA Asn  C10H17O10PR2
